MNXR201429: reaction in the MetaNetX namespace

Reaction: beta-D-Man-(1->4)-beta-D-Man-(1->4)-D-Man (MNXM1107637) + D-galactose (MNXM1108176) = alpha-D-Gal-(1->6)-beta-D-Man-(1->4)-beta-D-Man-(1->4)-D-Man (MNXM1376656) + H2O (WATER)
Mass and charge balanced.
Compounds:
- beta-D-Man-(1->4)-beta-D-Man-(1->4)-D-Man (MNXM1107637; chebi:62785), C18H32O16, charge 0, SMILES OC[C@H]1O[C@@H](O[C@H]2[C@H](O)[C@H](O)[C@H](O[C@H]3[C@H](O)[C@H](O)C(O)O[C@@H]3CO)O[C@@H]2CO)[C@@H](O)[C@@H](O)[C@@H]1O
- D-galactose (MNXM1108176; chebi:4139), C6H12O6, charge 0, SMILES OC[C@H]1OC(O)[C@H](O)[C@@H](O)[C@H]1O
- alpha-D-Gal-(1->6)-beta-D-Man-(1->4)-beta-D-Man-(1->4)-D-Man (MNXM1376656; chebi:189418), C24H42O21, charge 0, SMILES OC[C@H]1O[C@@H](OC[C@H]2O[C@@H](O[C@H]3[C@H](O)[C@H](O)[C@H](O[C@H]4[C@H](O)[C@H](O)C(O)O[C@@H]4CO)O[C@@H]3CO)[C@@H](O)[C@@H](O)[C@@H]2O)[C@H](O)[C@@H](O)[C@H]1O
- H2O (WATER; mnx:WATER), H2O, charge 0, SMILES [H]O[H]

The same reaction in each source database:
- Rhea 70339: alpha-D-Gal-(1->6)-beta-D-Man-(1->4)-beta-D-Man-(1->4)-D-Man + H2O = beta-D-Man-(1->4)-beta-D-Man-(1->4)-D-Man + D-galactose
